MNXR201793: reaction in the MetaNetX namespace

Reaction: N(omega),N(omega)-dimethyl-L-arginine [side 1] + L-arginine [side 2] = N(omega),N(omega)-dimethyl-L-arginine [side 2] + L-arginine [side 1]
Mass and charge balanced. Transport between compartments.
Compounds:
- N(omega),N(omega)-dimethyl-L-arginine (MNXM4046; chebi:58326), C8H19N4O2, charge 1, SMILES CN(C)C(=[NH2+])NCCC[C@H]([NH3+])C(=O)[O-]
- L-arginine (MNXM739527; chebi:32682), C6H15N4O2, charge 1, SMILES NC(=[NH2+])NCCC[C@H]([NH3+])C(=O)[O-]

The same reaction in each source database:
- Rhea 72811: N(omega),N(omega)-dimethyl-L-arginine(in) + L-arginine(out) = N(omega),N(omega)-dimethyl-L-arginine(out) + L-arginine(in)
